# (Gal)2 (Glc)1 (GlcNAc)1 (Neu5Gc)1 (Cer)1
KEGG glycan G05348

[Properties]
Mass: 996.9 (Cer)
Composition: (Gal)2 (Glc)1 (GlcNAc)1 (Neu5Gc)1 (Cer)1

[Cross-references]
CCSD
GlyTouCan: G93871LV
JCGGDB: JCGG-STR029810
